Regulon: Zur regulon
Organism: Bifidobacterium longum subsp. infantis ATCC 15697
Source: RegPrecise 3
Regulator type: Transcription factor
Regulation mode: repressor
Size: 7 genes in 5 operons
Method: comparative genomics reconstruction; positions are relative to the first gene's start codon
Biological process: Zinc homeostasis
Effector: Zinc ion, (Zn2+)
Regulator family: FUR
Regulator locus tag: Blon_1974, Blon_1979
Regulog: Zur - Bifidobacteriaceae

Regulated operons:
Operon czcD
  Site: TATTGAGAAGCGGTTTCAACT at -42 (score 5.7)
  czcD (Blon_0841): Cobalt-zinc-cadmium resistance protein CzcD
Operon znuA
  Site: AAATGATAATAATTCTCAATA at -113 (score 6.1)
  znuA (Blon_1963): Zinc ABC transporter, periplasmic-binding protein ZnuA
Operon znuC-znuB
  Site: TATTGAGAACGATTGTCAGCA at -43 (score 6.3)
  znuC (Blon_1757): Zinc ABC transporter, ATP-binding protein ZnuC
  znuB (Blon_1758): Zinc ABC transporter, inner membrane permease protein ZnuB
Operon zur
  Site: TAACGATAATGAATATCATTT at -45 (score 5.1)
  zur (Blon_1974): Zinc uptake regulation protein ZUR
Operon rpmB2-rpmG2
  Site: ATTTGATAATGGTTATCATTA at -37 (score 5.2)
  rpmB2 (Blon_1965): LSU ribosomal protein L28p
  rpmG2 (Blon_1966): LSU ribosomal protein L33p
